PMID:31367007 mouse
GO-CAM causal activity model. Organism: Mus musculus.
Gene products: Cpa1, Krt19, Mir216a, Mir216b, Mir217

Activities:
1. activity of Mir216a [mutant phenotype: PMID 31367007]
   part of: mesonephric duct formation [PMID 31367007]
2. activity of Mir216b [mutant phenotype: PMID 31367007]
   part of: mesonephric duct formation [PMID 31367007]
3. activity of Mir217 [mutant phenotype: PMID 31367007]
   part of: mesonephric duct formation [PMID 31367007]
4. activity of Mir216a [mutant phenotype: PMID 31367007]
   part of: gene expression (input Krt19; input Cpa1) [PMID 31367007]
5. activity of Mir216b [mutant phenotype: PMID 31367007]
   part of: gene expression (input Krt19; input Cpa1) [PMID 31367007]
6. activity of Mir217 [mutant phenotype: PMID 31367007]
   part of: gene expression (input Krt19; input Cpa1) [PMID 31367007]